TAF1D: pathway-derived functional interactions
Reactome functional interaction network. Organism: Homo sapiens.

- TAF1D acts on and is acted on by [activation, catalysis] H3-3A, H3C1, H3C15, H4C1.
- TAF1D is acted on by [activation, same complex, shared input] ERCC6, TTF1.
- TAF1D is acted on by [activation] CBX3, CHD3, CHD4, EHMT2, GSK3B, HDAC1, HDAC2, MBD3, MTA1, MTA2, MTA3, RBBP4, RBBP7.
- TAF1D is acted on by [catalysis, same complex, shared input] KAT2B.
- TAF1D is acted on by [catalysis] SIRT1.
- TAF1D is acted on by [expression control] MYC, ZZZ3.
- TAF1D is functionally linked, without direction, to [same complex, shared input] BAZ1B, CAVIN1, CCNH, CDK7, DDX21, DEK, EP300, ERCC2, ERCC3, GTF2H1, GTF2H2, GTF2H3, GTF2H4, GTF2H5, KAT2A, MNAT1, MYBBP1A, MYO1C, POLR1A, POLR1B, POLR1C, POLR1D, POLR1E, POLR1F, POLR1G, POLR1H, POLR2E, POLR2F, POLR2H, POLR2K, POLR2L, RRN3, SF3B1, SMARCA5, TAF1A, TAF1B, TAF1C, TBP, UBTF.
- TAF1D is functionally linked, without direction, to [shared input] ACTB.